MNXR155234: Esterification of Cholesterol to Cholesterol Ester

Reaction: Cholesterol ester (from FULLR2) + CoA = Rtotalcoa c + cholesterol
Not balanced or not checked.
Compounds:
- Cholesterol ester (from FULLR2) (MNXM10930; biggM:xolest2_hs), C28H45O2*, charge 0, SMILES [*]C(=O)O[C@H]1CC[C@@]2(C)C(=CC[C@H]3[C@@H]4CC[C@H]([C@H](C)CCCC(C)C)[C@@]4(C)CC[C@@H]32)C1
- CoA (MNXM727276; chebi:57287), C21H32N7O16P3S, charge -4, SMILES CC(C)(COP(=O)([O-])OP(=O)([O-])OC[C@H]1O[C@@H](N2C=NC3=C2N=CN=C3N)[C@H](O)[C@@H]1OP(=O)([O-])[O-])[C@@H](O)C(=O)NCCC(=O)NCCS
- Rtotalcoa c (MNXM4801; biggM:Rtotalcoa), C22H31N7O17P3S*, charge -4, SMILES [*]C(=O)SCCNC(=O)CCNC(=O)[C@H](O)C(C)(C)COP(=O)([O-])OP(=O)([O-])OC[C@H]1O[C@@H](N2C=NC3=C2N=CN=C3N)[C@H](O)[C@@H]1OP(=O)([O-])[O-]
- cholesterol (MNXM726122; chebi:16113), C27H46O, charge 0, SMILES CC(C)CCC[C@@H](C)[C@H]1CC[C@H]2[C@@H]3CC=C4C[C@@H](O)CC[C@]4(C)[C@H]3CC[C@]12C

The same reaction in each source database:
- BiGG CHOLESACATc_1 (Esterification of Cholesterol to Cholesterol Ester): Coenzyme A + Cholesterol ester (from FULLR2) = Rtotalcoa c + Chsterol c
